Butanoate Metabolism (SMP0012467, PW013330)

Organism: Arabidopsis thaliana
Category: Metabolite Pathway / Metabolic

Reactions and transport:
1. L-Glutamic acid => γ-Aminobutyric acid + Carbon dioxide; catalysed by Glutamate decarboxylase 1 (GAD); EC 4.1.1.15; in Cytosol
2. Transport: γ-Aminobutyric acid [Cytosol] => γ-Aminobutyric acid [Mitochondrial Matrix]; transporter: GABA permease (BAT1)
3. γ-Aminobutyric acid + Pyruvic acid <=> Succinic acid semialdehyde + L-Alanine; catalysed by Gamma-aminobutyrate transaminase POP2, mitochondrial (POP2); in Mitochondrial Matrix
4. Transport: Succinic acid semialdehyde [Mitochondrial Matrix] => Succinic acid semialdehyde [Cytosol]; transporter: succinate semialdehyde transporter (?)
5. NADP + Succinic acid semialdehyde <=> 4-Hydroxybutyric acid + NADPH; catalysed by Glyoxylate/succinic semialdehyde reductase 1 (GLYR1); in Cytosol
6. Succinic acid semialdehyde + Water + NAD => Succinic acid + NADH + Hydrogen Ion; catalysed by Succinate-semialdehyde dehydrogenase, mitochondrial (ALDH5F1); EC 1.2.1.24; in Mitochondrial Matrix
7. γ-Aminobutyric acid + Glyoxylic acid => Succinic acid semialdehyde + Glycine; catalysed by Gamma-aminobutyrate transaminase POP2, mitochondrial (POP2); in Mitochondrial Matrix
8. NADP + 3-Hydroxybutyryl-CoA <=> Acetoacetyl-CoA + Hydrogen Ion + NADPH; catalysed by 3-hydroxybutyryl-CoA dehydrogenase; EC 1.1.1.157; in Cytosol
9. Coenzyme A + Acetoacetyl-CoA <=> 2 Acetyl-CoA; catalysed by acetyl-CoA acetyltransferase 1 (ACAT2); EC 2.3.1.9; in Cytosol
10. Acetoacetyl-CoA + Acetyl-CoA + Water => Coenzyme A + 3-Hydroxy-3-methylglutaryl-CoA; catalysed by hydroxymethylglutaryl-CoA synthase (HMGS); in Cytosol
11. Transport: 3-Hydroxy-3-methylglutaryl-CoA [Cytosol] => 3-Hydroxy-3-methylglutaryl-CoA [Mitochondrial Matrix]; transporter: 3-hydroxy-3-methylglutaryl-CoA transporter (?)
12. 3-Hydroxy-3-methylglutaryl-CoA => Acetyl-CoA + Acetoacetic acid; catalysed by Hydroxymethylglutaryl-CoA lyase, mitochondrial (AT2G26800); EC 4.1.3.4; in Mitochondrial Matrix

Linked pathways:
Arginine and Proline Metabolism via γ-Aminobutyric acid; Alanine, Aspartate, and Glutamate Metabolism via L-Glutamic acid; Fatty Acid Degradation via Acetyl-CoA; Pyruvate Metabolism via Acetoacetyl-CoA; Vitamin B6 Metabolism via Succinic acid semialdehyde

Proteins:
Hydroxymethylglutaryl-CoA lyase, mitochondrial (AT2G26800, O81027); Succinate-semialdehyde dehydrogenase, mitochondrial (ALDH5F1, Q9SAK4); Gamma-aminobutyrate transaminase POP2, mitochondrial (POP2, Q94CE5); Glyoxylate/succinic semialdehyde reductase 1 (GLYR1, Q9LSV0); GABA permease (BAT1, Q9ZU50); hydroxymethylglutaryl-CoA synthase (HMGS, P54873); 3-hydroxy-3-methylglutaryl-CoA transporter (?, Z0Z000); succinate semialdehyde transporter (?, Z0Z000); acetyl-CoA acetyltransferase 1 (ACAT2, Q8S4Y1); 3-hydroxybutyryl-CoA dehydrogenase; Glutamate decarboxylase 1 (GAD, Q42521)

Metabolites:
3-Hydroxy-3-methylglutaryl-CoA; 3-Hydroxybutyryl-CoA; 4-Hydroxybutyric acid; Acetoacetic acid; Acetoacetyl-CoA; Acetyl-CoA; Carbon dioxide; Coenzyme A; Glycine; Glyoxylic acid; Hydrogen Ion; L-Alanine; L-Glutamic acid; NAD; NADH; NADP; NADPH; Pyruvic acid; Succinic acid; Succinic acid semialdehyde; Water; γ-Aminobutyric acid

Summary:
Butanoate or butyrate is the traditional name for the conjugate base of butanoic acid (also known as butyric acid). Butanoate metabolism includes L-glutamate degradation into the signal molecule GABA followed by subsequent reactions to make further products. Glutamate decarboxylase is an enzyme in the cytosol that catalyzes the conversion of L-glutamate into 4-aminobutanoate (GABA). It requires pyridoxal 5'-phosphate as a cofactor. This is followed by GABA permease, belonging to the APC Family of transport proteins, transporting GABA from the cytosol into the mitochondria matrix. Next, gamma-aminobutyrate transaminase degrades gamma-amino butyric acid (GABA) into succinate semialdehyde and uses either pyruvate or glyoxylate as an amino-group acceptor. The pyruvate-dependent activity is reversible while the glyoxylate-dependent activity is irreversible. Afterwards, succinate-semialdehyde dehydrogenase oxidizes succinate semialdehyde into succinate. A predicted succinate semialdehyde transporter in the mitochondria inner membrane is theorized to export succinate semialdehyde from the mitochondrial matrix into the cytosol. There, glyoxylate/succinic semialdehyde reductase catalyzes the reversible conversion of succinate semialdehyde into 4-hydroxybutanoate. Butanoate metabolism in Arabidopsis thaliana also includes reactions involving acetyl-CoA and acetoacetyl-CoA. 3-hydroxybutyryl-CoA dehydrogenase is a predicted enzyme (coloured orange in the image) in the cytosol that is theorized to catalyze the reversible conversion of 3-hydroxybutanoyl-CoA into acetoacetyl-CoA. Acetyl-CoA acetyltransferase then catalyzes the reversible conversion of acetoacetyl-CoA into acetyl-CoA. Then, hydroxymethylglutaryl-CoA synthase condenses acetyl-CoA with acetoacetyl-CoA to form 3-hydroxy-3-methylglutaryl-CoA. This is followed by a predicted 3-hydroxy-3-methylglutaryl-CoA transporter localized to the mitochondria inner membrane that is theorized to import 3-hydroxy-3-methylglutaryl-CoA into the mitochondrial matrix from the cytosol. Once there, hydroxymethylglutaryl-CoA lyase catalyzes the synthesis of acetoacetate and acetyl-CoA from 3-hydroxy-3-methylglutaryl-CoA.

References:
PMID 9700069, PMID 19264755, PMID 21501262, PMID 15604684, PMID 7610159, PMID 9330910, PMID 19199104, PMID 10617197, PMID 12859897, PMID 18846220, PMID 10907853, PMID 10517851, PMID 11130712